Ubiquinone biosynthesis in Rickettsia conorii (strain ATCC VR-613 / Malish 7)

Class: Cofactor biosynthesis

Member: Ubiquinone/menaquinone biosynthesis C-methyltransferase UbiE, gene ubiE (RC1037), UniProt Q92GT5, EC 2.1.1.163, 2.1.1.201
  a 2-demethylmenaquinol + S-adenosyl-L-methionine = a menaquinol + S-adenosyl-L-homocysteine + H(+) [RHEA:42640]
  a 2-methoxy-6-(all-trans-polyprenyl)benzene-1,4-diol + S-adenosyl-L-methionine = a 5-methoxy-2-methyl-3-(all-trans-polyprenyl)benzene-1,4-diol + S-adenosyl-L-homocysteine + H(+) [RHEA:28286]
  Evidence for the pathway: by sequence model
Member: Ubiquinone biosynthesis O-methyltransferase, gene ubiG (RC0965), UniProt Q92H07, EC 2.1.1.222, 2.1.1.64
  a 3-demethylubiquinol + S-adenosyl-L-methionine = a ubiquinol + S-adenosyl-L-homocysteine + H(+) [RHEA:44380]
  a 3-(all-trans-polyprenyl)benzene-1,2-diol + S-adenosyl-L-methionine = a 2-methoxy-6-(all-trans-polyprenyl)phenol + S-adenosyl-L-homocysteine + H(+) [RHEA:31411]
  Evidence for the pathway: by sequence model
